# The Click-Tambjamine Anionophore Carrier (CTAC) Family (TC 2.B.118)

Transporter Classification Database family. Class 2: Electrochemical Potential-driven Transporters; subclass 2.B: Nonribosomally synthesized porters.

The Click-Tambjamine Anionophore Carrier (CTAC) Family An excessive production of lactate by cancer cells fosters tumor growth and metastasis. Therefore, targeting lactate metabolism and transport offers a therapeutic strategy against cancer, based on a dependency of some cancer cells for lactate as energy fuel or as an oncogenic signal. Alonso-Carrillo et al. 2023 presented a family of anionophores based on the structures of click-tambjamines that have proven to be active lactate carriers across phospholipid membranes. Compound 1, the most potent lactate transmembrane carrier, was studied in HeLa cells. The use of a monocarboxylate transporters (MCTs) inhibitor proved that 1 is an active lactate transporter in living cells, confirming the results obtained in phospholipid vesicles. An additive effect of compound 1 with cisplatin was observed in HeLa cells. Identification of active lactate anionophores working in living cells opens up ways to exploit this class of compounds as molecular tools and drugs addressing dysregulated lactate metabolism (Alonso-Carrillo et al. 2023).